SEMA7A: innate immunity interactions
Curated in InnateDB. Organism: Homo sapiens.

SEMA7A interacts with PLXNC1 (physical association). isothermal titration calorimetry, PMID 20727575